Target: ACIN1
Organism: Homo sapiens
Identifier: Q9UKV3
Protein name: Apoptotic chromatin condensation inducer in the nucleus

Regulation collected from pathway and interaction resources:
SRPK2 (SRSF protein kinase 2) activates ACIN1 [HINT, HPRD, IntAct, Lit-BM-17, PhosphoSite, SIGNOR, dbPTM, iPTMnet, phosphoELM; PMID 19592491, 33961781, 22365833, 23602568, 18559500, 17287340]
AKT1 (RAC-alpha serine/threonine-protein kinase) acts on ACIN1 [HPRD, PhosphoSite, dbPTM, iPTMnet, phosphoELM; PMID 18559500, 17287340]
CASP3 (Caspase-3) activates ACIN1 [Cui2007, HPRD, REACH, SIGNOR, SPIKE, Wang; PMID 10490026, 21904669]
ATM (Serine-protein kinase ATM) acts on ACIN1 [SPIKE; PMID 17525332]
ATR (Serine/threonine-protein kinase ATR) acts on ACIN1 [SPIKE; PMID 18077418]
CASP3 complex activates ACIN1 [SIGNOR; PMID 10490026]
EHMT2 (Histone-lysine N-methyltransferase EHMT2) acts on ACIN1 [dbPTM; PMID 18438403]
AR (Androgen receptor) regulates transcription of ACIN1 [HTRIdb; PMID 20610535]
Methylation at Lys654 by EHMT2 [dbPTM; PMID 18438403]
Phosphorylation at Ser1180 by SRPK2 [HPRD, PhosphoSite, SIGNOR, dbPTM, phosphoELM; PMID 18559500, 17287340]; AKT1 [HPRD, PhosphoSite, SIGNOR, dbPTM, phosphoELM; PMID 18559500, 17287340]
Binding partners, no direction known: ABCF3 [HPRD, SPIKE; PMID 16169070]; AKR1C3 [HPRD, SPIKE; PMID 16169070]; BTBD10 [HPRD, SPIKE; PMID 16169070, 17145710]; KLHL26 [HPRD, SPIKE; PMID 16169070]; PAFAH1B2 [HPRD, SPIKE; PMID 16169070]; RNPS1 [DIP, HINT, IntAct, Lit-BM-17; PMID 22388736, 33961781, 22365833]; YWHAB [DOMINO, HINT, SPIKE; PMID 15324660, 17353931, 17145710]; YWHAG [DOMINO, HINT, HPRD, SPIKE; PMID 15324660, 17353931, 17145710]

Intercellular roles and location: intracellular